Reaction: H(+) [side 1] + ADP [side 1] + Zn(2+) [side 1] + phosphate [side 1] = ATP [side 1] + Zn(2+) [side 2] + H2O [side 1]
Mass and charge balanced. Transport between compartments.
Compounds:
- H(+) (MNXM1; mnx:PROTON), H, charge 1, SMILES [H+]
- ADP (MNXM40333; chebi:456216), C10H12N5O10P2, charge -3, SMILES NC1=NC=NC2=C1N=CN2[C@@H]1O[C@H](COP(=O)([O-])OP(=O)([O-])[O-])[C@@H](O)[C@H]1O
- Zn(2+) (MNXM729215; chebi:29105), Zn, charge 2, SMILES [Zn+2]
- phosphate (MNXM9; chebi:43474), HO4P, charge -2, SMILES [H]OP(=O)([O-])[O-]
- ATP (MNXM3; chebi:30616), C10H12N5O13P3, charge -4, SMILES NC1=NC=NC2=C1N=CN2[C@@H]1O[C@H](COP(=O)([O-])OP(=O)([O-])OP(=O)([O-])[O-])[C@@H](O)[C@H]1O
- H2O (WATER; mnx:WATER), H2O, charge 0, SMILES [H]O[H]

The same reaction in each source database:
- BiGG: ADP C10H12N5O10P2 [cytosol] + H+ [cytosol] + Phosphate [cytosol] + Zinc [cytosol] = ATP C10H12N5O13P3 [cytosol] + H2O H2O [cytosol] + Zinc [extracellular]
- BiGG: ADP C10H12N5O10P2 [cytosol] + H+ [cytosol] + Phosphate [cytosol] + Zinc [cytosol] = ATP C10H12N5O13P3 [cytosol] + H2O H2O [cytosol] + Zinc [periplasm]
- MetaCyc: Zn2+ [outside] + H2O [inside] + ATP [inside] => Zn2+ [inside] + ADP [inside] + phosphate [inside] + H+ [inside]
- Rhea: Zn(2+)(out) + ATP(in) + H2O(in) = Zn(2+)(in) + ADP(in) + phosphate(in) + H(+)(in)
- ModelSEED: H2O [inside] + ATP [inside] + Zn2+ [outside] = ADP [inside] + Phosphate [inside] + Zn2+ [inside] + H+ [inside]
- VMH: Water [cytosol] + ATP [cytosol] + Zinc [extracellular] => h [cytosol] + ADP [cytosol] + hydrogenphosphate [cytosol] + Zinc [cytosol]
- VMH: Water [cytosol] + ATP [cytosol] + Zinc [periplasm] => h [cytosol] + ADP [cytosol] + hydrogenphosphate [cytosol] + Zinc [cytosol]

Names: Zinc transport via ABC system; Zinc (Zn+2) transport via ABC system (periplasm); zinc transport via ABC system; ABC-63-RXN.cp; ZNabc; Zinc-ABC transport; zinc (Zn+2) transport via ABC system; zinc transport in via ABC system; ABC-type Zn(2+) transporter
EC numbers: 3.6.3.5 (Transferred entry: 7.2.2.12); 3.A.1.15.-; 7.2.2.20 (ABC-type Zn(2+) transporter); 7.2.2.s
Source identifiers: BiGG ZNabc, BiGG ZNabcpp, MetaCyc ABC-63-RXN, Rhea 29795, ModelSEED rxn05150, ModelSEED rxn09392, VMH ZNabc, VMH ZNabcpp
MetaNetX MNXR105281
